Kinetic measurements of one enzymatic reaction
Dalbergia nigrescens: beta-apiosyl-beta-glucosidase (EC 3.2.1.161), A3RF67. Source: Purification of an isoflavonoid 7-O-beta-apiosyl-glucoside beta-glycosidase and its substrates from Dalbergia nigrescens Kurz (PMID 16098548).
  forward direction; tissue seed; rate law Michaelis-Menten; pH 5, 30 °C; kcat/Km(Genistein 7-O-beta-D-glucoside) 5.6e+06 M^-1 s^-1, kcat 500 s^-1, Km(Genistein 7-O-beta-D-glucoside) 9e-05 M
Homo sapiens: beta-glucosidase (EC 3.2.1.21), GBA3 (Q9H227). Source: Functional expression of human liver cytosolic b-glucosidase in Pichia pastoris (PMID 11784319).
  forward direction; tissue liver; rate law Michaelis-Menten; recombinant; pH 6.5, 37 °C; kcat 1.53 ± 0.04 s^-1, concentration(Genistein 7-O-beta-D-glucoside) 7e-06 to 0.000165 M, Km(Genistein 7-O-beta-D-glucoside) 0.035 ± 0.0029 M, kcat/Km(Genistein 7-O-beta-D-glucoside) 4.4e+04 M^-1 s^-1, specific enz. activity 2.883e-05 mol s^-1 g^-1

Reaction: H2O + Genistein 7-O-beta-D-glucoside <-> beta-D-Glucose + Genistein (SABIO-RK)